SBML model, repository sybila/bn-ck-analysis: FGF pathway of Drosophila Signalling Pathways

Publication: PMID 23868318

Fig 3B from the following paper Logical modelling of Drosophila signalling pathways. Mbodj A, Junion G, Brun C, Furlong EE, Thieffry D. Mol Biosyst. 2013 Sep;9(9):2248-58. doi:10.1039/c3mb70187e

Compartments: extracellular; cytosol

Species
- Sty [extracellular]: symbol S_3; fixed. Sprouty Protein UniProt ID: O44783 Gene Name: sty Gene ID: 38424
- Ksr [extracellular]: symbol S_5; fixed. Protein Kinase Suppressor of RAS UniProt ID: Q24171 Gene Name: ksr Gene ID: 4066
- Src42 [extracellular]: symbol S_6; fixed. Src oncogene Gene Name: Src42A Gene ID: 35524
- Ths [extracellular]: symbol S_8; fixed. Thisbe signaling molecule UniProt ID: Q6Q7I9 Gene Name: ths Gene ID: 36258
- Csw [extracellular]: symbol S_9; fixed. Tyrosine-protein phosphatase corkscrew (CSW) UniProt ID: P29349
- Bnl [extracellular]: symbol S_15; fixed. BNL Fibroblast Growth Factor (Branchless) UniProt ID: Q86NQ2 Gene Name: bnl
- Msk [extracellular]: symbol S_17; fixed. RPS6KA4 = ribosomal protein S6 kinase, 90kDa, polypeptide 4 UniProt ID: A0PJF8
- Pyr [extracellular]: symbol S_19; fixed. PYR (Pyramus) a signaling molecule Gene Name: pyr Gene ID: 36255
- Cnk [extracellular]: symbol S_20; fixed. Connector Enhancer of KSR (CNK) UniProt ID: Q7KNQ9 Gene Name: cnk Gene ID: 36952
- Raf [cytosol]: symbol S_1; initial 0; levels 0-1. RAF1 = v-raf-1 murine leukemia viral oncogene homolog 1
- Aop [cytosol]: symbol S_2; initial 0; levels 0-1. transcriptional Co-repressor Anterior Open
- Pnt [cytosol]: symbol S_4; initial 0; levels 0-1. Pointed (PNT) UniProt ID: B4HFD9 Gene Name: pnt
- Sos [cytosol]: symbol S_7; initial 0; levels 0-1. SOS1 = son of sevenless homolog 1 (Drosophila) UniProt ID: Q07889 Gene Name: SOS1
- Htl [cytosol]: symbol S_10; initial 0; levels 0-1. Heartless, Drosophila FGF receptor) UniProt ID: Q07407 Gene Name: htl Gene ID: 4216
- Gap [cytosol]: symbol S_11; initial 0; levels 0-1. GTPase-activating protein 1 (GAP1) [fruit fly] UniProt ID: P48423 Gene Name: gap1
- Targets [cytosol]: symbol S_12; initial 0; levels 0-1. Target nodes from the paper [1]
- Stumps [cytosol]: symbol S_13; initial 0; levels 0-1. The intracellular protein Stumps (also called Heartbroken or Stumps) UniProt ID: Q1WWH6 Gene Name: stumps
- Dsor1 [cytosol]: symbol S_14; initial 0; levels 0-1. Downstream of RAF1 (DSOR1) UniProt ID: X2JAZ3 Gene Name: Dsor1 Gene ID: 31872
- Drk [cytosol]: symbol S_16; initial 0; levels 0-1. Downstream of receptor kinase (DRK) UniProt ID: Q08012 Gene Name: drk Gene ID: 3649
- Rl [cytosol]: symbol S_18; initial 0; levels 0-1. RL (Rolled/MAPK) mitogen-activated protein kinase ERK-A UniProt ID: P40417
- PLCg [cytosol]: symbol S_21; initial 0; levels 0-1. PLCG1 = phospholipase C, gamma 1 UniProt ID: P19174
- Btl [cytosol]: symbol S_22; initial 0; levels 0-1. (Breathless) BTL UniProt ID: B3M3I2 Gene Name: btl
- Ras [cytosol]: symbol S_23; initial 0; levels 0-1. Raspberry Ras-like protein 2 (RAS) UniProt ID: P04388 Gene Name: ras

Logical rules
- Raf [cytosol]: level 1 if S_23 = 1 and S_6 = 1 and S_20 = 1 and S_5 = 1; otherwise 0
   inputs: Src42 [extracellular] (activates), Cnk [extracellular] (activates), Ras [cytosol] (activates), Ksr [extracellular] (activates)
   Ras activates raf in conjunction with Cnk, Ksr, and Src42 [1, 2, 3,4 ,5, 6, 7, 8, 9, 10, 11, 12, 13, 14, 15, 16].
- Aop [cytosol]: level 1 if not (S_18 = 1); otherwise 0
   inputs: Rl [cytosol] (inhibits)
   Rl inhibits Aop [1, 2].
- Pnt [cytosol]: level 1 if S_18 = 1; otherwise 0
   inputs: Rl [cytosol] (activates)
   Rl activates Pnt [1, 2]
- Sos [cytosol]: level 1 if S_16 = 1; otherwise 0
   inputs: Drk [cytosol] (activates)
   Drk activates SOS [1]
- Htl [cytosol]: level 1 if S_19 = 1 or S_8 = 1; otherwise 0
   inputs: Ths [extracellular] (activates), Pyr [extracellular] (activates)
   Ths positively regulates Htl [1]. Pyr positively regulates Htl [1].
- Gap [cytosol]: level 1 if S_21 = 1; otherwise 0
   inputs: PLCg [cytosol] (activates)
   PLCg activates gap [1]
- Targets [cytosol]: level 1 if S_4 = 1 and not (S_2 = 1); otherwise 0
   inputs: Aop [cytosol] (inhibits), Pnt [cytosol] (activates)
   Pnt activates FGF targets [1, 2, 3, 4, 5, 6, 7]. Aop inhibits Targets [1, 8].
- Stumps [cytosol]: level 1 if S_10 = 1 or S_22 = 1; otherwise 0
   inputs: Btl [cytosol] (activates), Htl [cytosol] (activates)
   Htl activates Stumps [1]. Btl activates Stumps [1].
- Dsor1 [cytosol]: level 1 if S_1 = 1; otherwise 0
   inputs: Raf [cytosol] (activates)
   Raf activates Dsor1 [1, 2].
- Drk [cytosol]: level 1 if S_13 = 1 and S_9 = 1; otherwise 0
   inputs: Csw [extracellular] (activates), Stumps [cytosol] (activates)
   Csw positively regulates Drk [1]. Stumps positively regulates Drk [1, 2]
- Rl [cytosol]: level 1 if S_14 = 1 and S_17 = 1; otherwise 0
   inputs: Msk [extracellular] (activates), Dsor1 [cytosol] (activates)
   Dsor1 and MSK positively regulates Rl [1, 2, 3].
- PLCg [cytosol]: level 1 if S_16 = 1; otherwise 0
   inputs: Drk [cytosol] (activates)
   Drk activates PLCG [1]
- Btl [cytosol]: level 1 if S_15 = 1; otherwise 0
   inputs: Bnl [extracellular] (activates)
   Bnl activates Btl [1, 2]
- Ras [cytosol]: level 1 if S_11 = 1 and S_7 = 1 and not (S_3 = 1) or S_3 = 1 and not (S_11 = 1) and not (S_3 = 1) and not (S_11 = 1) or S_7 = 1 and S_7 = 1; otherwise 0
   inputs: Sos [cytosol] (activates), Gap [cytosol] (dual effect), Sty [extracellular] (dual effect)
   Sos positively regulates ras [1, 2, 3]. Gap can positively and negatively regulates ras [1, 5]. Sos can positively and negatively regulates ras [1, 4].